EC 4.2.2.24: rhamnogalacturonan exolyase

Reaction catalysed:
- Exotype eliminative cleavage of alpha-L-rhamnopyranosyl-(1->4)-alpha-D-galactopyranosyluronic acid bonds of rhamnogalacturonan I oligosaccharides containing alpha-L-rhamnopyranose at the reducing end and 4-deoxy-4,5-unsaturated D-galactopyranosyluronic acid at the non-reducing end. The products are the disaccharide 2-O-(4-deoxy-beta-L-threo-hex-4-enopyranuronosyl)-alpha-L-rhamnopyranose and the shortened rhamnogalacturonan oligosaccharide containing one 4-deoxy-4,5-unsaturated D-galactopyranosyluronic acid at the non-reducing end
Comments:
- The enzyme is part of the degradation system for rhamnogalacturonan I in Bacillus subtilis strain 168.
Class: Lyases (EC 4.-.-.-) > Carbon-oxygen lyases (EC 4.2.-.-) > Acting on polysaccharides (EC 4.2.2.-)
Cofactors recorded on its proteins: Mn(2+) (1), Zn(2+) (1), Co(2+) (1), Ca(2+) (1)

Swiss-Prot proteins (1 in 1 organisms):
- Bacillus subtilis (strain 168): yesX (O31527)
